Defective factor IX causes thrombophilia

Organism: Homo sapiens
Source: Reactome R-HSA-9672383

In healthy individuals factor IXa (FIXa), in a complex with factor VIIIa on the surfaces of activated platelets, catalyzes the formation of activated factor X with high efficiency. A substitution of leucine for arginine at residue 384 in FIX (FIX R384L, also know as FIX Padua) is a gain-of-function mutation that resulted in elevated FIX clotting activity in a patient with venous thrombosis (Simioni P et al. 2009).
References, PMID: 19846852

Parent pathway: Defects of Coagulation cascade

Steps:

1. Defective factor IX causes thrombophilia
Equation: 20 Ca2+ + factor X -> factor Xa + F10(183-234)
Takes place in: extracellular region
Catalysed by: FVIIIa:FIXa R384L [plasma membrane], serine-type endopeptidase activity (EC 3.4.21.-)
In healthy individuals factor IXa (FIXa), in a complex with factor VIIIa on the surfaces of activated platelets, catalyzes the formation of activated factor X with high efficiency. A substitution of leucine for arginine at residue 384 in FIX (FIX R384L, also know as FIX Padua) is a gain-of-function mutation that resulted in elevated FIX clotting activity in a patient with venous thrombosis (Simioni P et al. 2009). The level of the FIX R384L protein in the patient plasma was normal, but the clotting activity from the proband was approximately eight times the normal level. In vitro, recombinant FIX R384L had a specific activity that was 5 to 10 times as high as that in the recombinant wild-type FIX (Simioni P et al. 2009). In addition, FIXa R384L showed a resistance to inhibition by protein S (PROS1), a plasma protein that directly binds and inhibits FIXa to modulate a clotting rate in vitro and in vivo (Plautz WE et al. 2018a,b). The ability of the FIX Padua variant to increase the clotting activity prompted researchers to try to produce chimeric FIX Padua concentrates for potential use in the treatment of patients with hemophilia B (Lozier JN 2012; Monahan PE et al. 2015; Spronck EA et al. 2019). Epidemiological studies in groups of patients with venous thrombosis failed to discover other cases with this FIX abnormality, indicating that the defect is rare (Koenderman JS et al. 2011; de Moraes Mazetto B et al. 2010). The Reactome event describes elevation of FIX activity due to gain-of-function mutation FIX R384L.
Where:
  factor X = complex of F10(183-488), 11xCbxE-3D-F10(41-179)
  11xCbxE-3D-F10(41-179): with L-gamma-carboxyglutamic acid at 79, L-gamma-carboxyglutamic acid at 72, L-gamma-carboxyglutamic acid at 69, L-gamma-carboxyglutamic acid at 66, L-gamma-carboxyglutamic acid at 65, L-gamma-carboxyglutamic acid at 60, L-gamma-carboxyglutamic acid at 59, L-gamma-carboxyglutamic acid at 56, L-gamma-carboxyglutamic acid at 54, L-gamma-carboxyglutamic acid at 47, L-gamma-carboxyglutamic acid at 46, (2S,3R)-3-hydroxyaspartic acid at 103
  factor Xa = complex of 20 Ca2+, 11xCbxE-3D-F10(41-179), F10(235-488)
  FVIIIa:FIXa R384L = complex of factor VIIIa, FIXa R384L
  factor VIIIa = complex of F8(392-759), F8(20-391), F8(1709-2351)
  FIXa R384L = complex of F9(227-461) R384L, 12xCbxE-3D-HC-C178-F9(47-191)
  12xCbxE-3D-HC-C178-F9(47-191): with L-gamma-carboxyglutamic acid at 86, L-gamma-carboxyglutamic acid at 82, L-gamma-carboxyglutamic acid at 79, L-gamma-carboxyglutamic acid at 76, L-gamma-carboxyglutamic acid at 73, L-gamma-carboxyglutamic acid at 72, L-gamma-carboxyglutamic acid at 67, L-gamma-carboxyglutamic acid at 66, L-gamma-carboxyglutamic acid at 63, L-gamma-carboxyglutamic acid at 61, L-gamma-carboxyglutamic acid at 54, L-gamma-carboxyglutamic acid at 53, (2S,3R)-3-hydroxyaspartic acid at 110, L-cystine (cross-link) at 178
References, PMID: 19846852, 25419787, 23197580, 29419409, 30189336, 20605624, 21802712, 31709273
Follows, from another pathway: factor VIIIa + factor IXa -> factor VIIIa:factor IXa (in Amplification and propagation of coagulation cascade)

Participating genes (3): F10, F8, F9